Organism: Homo sapiens
Source: OmniPath curated transcription factor targets

Targets, with the resources that list them (2):
- CDKN2B (cyclin dependent kinase inhibitor 2B): CollecTRI, DoRothEA, ExTRI, KEGG, KEGG-MEDICUS, TRRUST; PMID 11283613, 12244100, 15095404, 19164764, 19419955, 22000024, 24618291
- CDKN1A (cyclin dependent kinase inhibitor 1A): CollecTRI, DoRothEA, ExTRI, NTNU.Curated, TRRUST; PMID 12384701, 12408820, 12545156, 14560010, 15616584, 16142238, 16706751, 18451802 and 5 more

Transcription factor: ZBTB17 (zinc finger and BTB domain containing 17)
